Organism: Arabidopsis thaliana
Source: PlantGSEA

Genes (55):
- ABCA2 (ATP-binding cassette A2)
- ANTR2 (Major facilitator superfamily protein)
- ARFD1A (ADP-ribosylation factor D1A)
- ASG3 (SNF2 domain-containing protein / helicase domain-containing protein)
- AT1G03220 (Eukaryotic aspartyl protease family protein)
- AT1G03230 (Eukaryotic aspartyl protease family protein)
- AT1G03240 (uncharacterized protein)
- AT1G03250 (R3H domain protein)
- AT1G12460 (Leucine-rich repeat protein kinase family protein)
- AT1G21680 (DPP6 N-terminal domain-like protein)
- AT1G76600 (poly polymerase)
- AT1G79630 (Protein phosphatase 2C family protein)
- AT3G11780 (MD-2-related lipid recognition domain-containing protein / ML domain-containing protein)
- AT3G11800 (Expp1 protein)
- AT3G11810 (uncharacterized protein)
- AT3G18530 (ARM repeat superfamily protein)
- AT3G50850 (Putative methyltransferase family protein)
- AT3G50860 (Clathrin adaptor complex small chain family protein)
- AT3G52060 (core-2/I-branching beta-1,6-N-acetylglucosaminyltransferase family protein)
- AT3G52070 (RNA/RNP complex-1-interacting phosphatase)
- AT3G53400 (peptide upstream protein)
- AT4G24370 (uncharacterized protein)
- AT4G24380 (dihydrofolate reductase)
- AT4G32020 (serine/arginine repetitive matrix-like protein)
- AT5G05240 (cation-transporting ATPase)
- AT5G05250 (uncharacterized protein)
- AT5G13760 (Plasma-membrane choline transporter family protein)
- AT5G22450 (spectrin beta chain, brain)
- AT5G25070 (neurofilament light protein)
- AT5G25080 (Sas10/Utp3/C1D family)
- AT5G51830 (pfkB-like carbohydrate kinase family protein)
- AT5G54540 (Uncharacterized conserved protein (UCP012943))
- AT5G54550 (hypothetical protein (DUF295))
- AT5G66770 (GRAS family transcription factor)
- AT5G66910 (Disease resistance protein (CC-NBS-LRR class) family)
- BNQ3 (BANQUO 3)
- CBF4 (C-repeat-binding factor 4)
- CCD7 (carotenoid cleavage dioxygenase 7)
- CYP83B1 (cytochrome P450, family 83, subfamily B, polypeptide 1)
- DML3 (demeter-like protein 3)
- EIF2 (eukaryotic translation initiation factor 2)
- FDM2 (XH/XS domain-containing protein)
- GBF3 (G-box binding factor 3)
- GIP1
- HSPRO2 (ortholog of sugar beet HS1 PRO-1 2)
- NIMIN1 (NIM1-interacting 1)
- PGM
- PR1 (pathogenesis-related protein 1)
- PTAC3 (plastid transcriptionally active 3)
- sks17 (SKU5 similar 17)
- SRO4 (uncharacterized protein)
- SRPK4 (ser/arg-rich protein kinase 4)
- STV1 (Ribosomal protein L24e family protein)
- WRKY51 (WRKY DNA-binding protein 51)
- XTH10 (xyloglucan endotransglucosylase/hydrolase 10)

Up-rugulated-atH_P1 (Table  S2 PubmedID:16824183)

Gene set: THIBAUD-NISSEN_ATH_P1_UP
We have developed two long-oligonucleotide microarrays for the analysis of genome features in Arabidopsis thaliana, in particular for the high-throughput identification of transcription factor-binding sites. The first platform contains 190 000 probes representing the 2-kb regions upstream of all annotated genes at a density of seven probes per promoter. The second platform is divided into three chips, each of over 390 000 features, and represents the entire Arabidopsis genome at a density of one probe per 90 bases. Protein¨CDNA complexes resulting from the formaldehyde fixation of leaves of plants 2 h after exposure to 1 mM salicylic acid (SA) were immunoprecipitated using antibodies against the TGA2 transcription factor. After reversal of the cross-links and amplification, the resulting ChIP sample was hybridized to both platforms. High signal ratios of the ChIP sample versus raw chromatin for clusters of neighboring probes provided evidence for 51 putative binding sites for TGA2, including the only previously confirmed site in the promoter of PR-1 (at2g14610). Enrichment of several regions was confirmed by quantitative real-time PCR. Motif search revealed that the palindromic octamer TGACGTCA was found in 55% of the enriched regions. Interestingly, 15 of the putative binding sites for TGA2 lie outside the presumptive promoter regions. The effect of the 2-h SA treatment on gene expression was measured using Affymetrix atH1 arrays, and SA-induced genes were found to be significantly over-represented among genes neighboring putative TGA2-binding sites.
Authors: Liming Lai and Xijin Ge
Collection: Literature
